Organism: Rattus norvegicus
Source: CORUM 5.0

Subunits:
Csnk2a1
Csnk2b
Gga3
Pacs1

Complex: Csnk2a1-Csnk2b-Gga3-Pacs1 complex